Possible Homo sapiens genes, matched automatically to the figure's text: PIR, FH, PTH

Caption: Overview of calcium‐sensing receptor signalling and trafficking. The binding of calcium (Ca2+) to the CaS receptor extracellular domain leads to Gα11‐dependent activation of PLC‐β and the production of DAG and inositol 1,4,5‐trisphosphate (IP3) from membrane‐bound phosphatidylinositol 4,5‐bisphosphate (PIP2). The increase in intracellular IP3 levels facilitates the release of Ca2+ from intracellular stores such as the ER. DAG activates PKC and the MAPK pathway. These signalling events lead to a decrease in PTH secretion and reduction in renal tubular calcium reabsorption and also enhance insulin release from pancreatic islets. CaS receptor cell‐surface expression is regulated by ADIS (Grant et al., ) and also by an endocytic complex comprising clathrin, β‐arrestin and the AP2 complex, which may traffic this GPCR to the endosomal–lysosomal degradation pathway or recycle the CaS receptor back to the cell surface (Breitwieser, ). Loss‐ and gain‐of function mutations of the CaS receptor lead to FHH1 and ADH1, respectively; loss‐ and gain‐of function mutations of the Gα11 subunit are associated with FHH2 and ADH2, respectively; and loss‐of‐function mutations of the AP2σ lead to FHH3.
Paper: Calcimimetic and calcilytic therapies for inherited disorders of the calcium‐sensing receptor signalling pathway. Fadil M Hannan, et al. Br J Pharmacol. 2018 Nov;175(21):4083-4094. PMC6177618, Figure 1
Pathway figure: Calcium‐sensing receptor signalling and trafficking
